Pathway figure: X4-gp120 activated signaling pathways involved in the activation of TNFA and IL-10 gene expression
Paper: HIV-1 Envelope Glycoproteins Induce the Production of TNF-α and IL-10 in Human Monocytes by Activating Calcium Pathway. Rémi Planès, et al. Sci Rep. 2018;8:17215. PMC6249280, F6

Caption: Model of X4-gp120 activated signaling pathways involved in the activation of TNF-α and IL-10 gene expression. Two important points can be highlighted from this model: First, the key receptor, which remains to be defined, involved in the induction of TNF-α and IL-10 gene expression is different from CD4, CXCR4 and MR. Second, X4-gp120 continues to signal through these historical receptors to activate specific or amplify common pathways with the yet undefined receptor to activate or enhance the production of these two immune-regulatory cytokines: TNF-α and IL-10. The crucial pathways controlling 100% of TNF-α or IL-10 production are depicted by the symbol .
